Muscarinic acetylcholine receptor M5 (gene CHRM5, UniProt P08912, HMDBP10812, locus 15q26)

Organism: Homo sapiens
Location: Cell membrane; Multi-pass membrane protein; Multi-pass membrane protein; Cell junction; synapse; postsynaptic cell membrane
General function: Involved in G-protein coupled receptor protein signaling pathway
Specific function: The muscarinic acetylcholine receptor mediates various cellular responses, including inhibition of adenylate cyclase, breakdown of phosphoinositides and modulation of potassium channels through the action of G proteins. Primary transducing effect is Pi turnover
Domains: 7tm_1 (PF00001)

Associated metabolites
Olanzapine; Ziprasidone (PMID 17848919); Metixene (PMID 17139284, 17016423, 11752352); Trihexyphenidyl (PMID 1635586, 1994002); Promazine 5-sulfoxide (PMID 17139284, 17016423, 11752352); Darifenacin (PMID 10374898, 18046909); Nortriptyline (PMID 7855217); Nicardipine (PMID 2981533); Paroxetine (PMID 7855217); Benzquinamide (PMID 17139284, 17016423); Propiomazine (PMID 17139284, 17016423); Maprotiline (PMID 6297650, 7052344, 6118411); N-Dealkylated tolterodine (PMID 16406943); Promethazine (PMID 12476402); Doxepin (PMID 7855217, 2329499, 2141000); Desipramine (PMID 7855217); Aripiprazole (PMID 17848919); Chlorprothixene (PMID 7855217); Methotrimeprazine (PMID 2870716, 2899826); Fesoterodine (PMID 19029429)

Gene Ontology
Component: cell part; membrane; membrane part; intrinsic to membrane; integral to membrane
Function: molecular transducer activity; muscarinic acetylcholine receptor activity; g-protein coupled acetylcholine receptor activity; g-protein coupled amine receptor activity; g-protein coupled receptor activity; transmembrane receptor activity; receptor activity; signal transducer activity
Process: g-protein coupled receptor protein signaling pathway; cell surface receptor linked signaling pathway; signaling pathway; signaling

References
PMID 3272174